Putative Rz endopeptidase from lambdoid prophage DLP12 (rzpD, b0556, UniProt P75719)

Organism: Escherichia coli K-12 MG1655
EC: 3.4.-.-
General function: defense response to bacterium
Specific function: Necessary for host cell lysis. It is believed to code for an endopeptidase that cleaves the amino-carboxyl cross-link between the diaminopimelic acid and D-alanine residues in the murein component of the bacterial cell wall (By similarity).

Gene Ontology
Function: cytolysis; defense response to bacterium; peptidase activity